Relations of Homo sapiens BHMT in Recon X, through Pathway Commons
Pathway Commons derived these pairs by rule from the database's reactions. Any PMIDs belong to those reactions, and may not test the pair.

BHMT catalyses a step that follows the step catalysed by AHCY [PMID 2596825, 8798461, 9281325, 9586999, 12590576, 18457970 and 1 more]; SDHA [PMID 7646513, 9281325, 10505788]; SDHB [PMID 7646513, 9281325, 10505788]; SDHC [PMID 7646513, 9281325, 10505788]; SDHD [PMID 7646513, 9281325, 10505788]; SLC6A12 [PMID 8798461, 9281325, 12719981].
BHMT catalyses a step that precedes the step catalysed by ACY1 [PMID 9281325, 9518469]; MAT1A [PMID 8770875, 8798461, 9175157, 9281325, 9482646, 10514445 and 3 more]; MAT2A [PMID 8798461, 9175157, 9281325, 10514445, 10644686, 12163696 and 1 more]; MAT2B [PMID 8798461, 9175157, 9281325, 10514445, 10644686, 12163696 and 1 more]; SLC43A1 [PMID 9281325, 12930836, 14624363, 15659399]; SLC43A2 [PMID 9281325, 12930836, 14624363, 15659399]; SLC7A5 [PMID 9281325, 14770309, 14770310]; SLC7A6 [PMID 9281325, 14770309, 14770310].
BHMT controls consumption of L-homocysteine [PMID 9281325]; glycine betaine [PMID 8798461, 9281325, 18230605, 18457970, 23665415].
BHMT controls production of L-methionine [PMID 9281325]; N,N-dimethylglycine [PMID 9281325].